Mirex
Rattus norvegicus, Comparative Toxicogenomics Database, MeSH D008917

Mirex results in increased expression of mRNA:
- Abcg5, Bcat1, Ccnb1, Ccnb2, Cdkn3, Cenpe, Csf3, Ect2, Elovl7, Ereg, Hk2, Kif18b, Lmnb1, Lrrc1, Meox2, Mmd, Nt5dc2, Pttg1, Rfc4, Serpinb2, Slc38a1, Slc4a7, Trip13 (PMID 23153324)
- Cyp2b1, Cyp2b2 (PMID 1715015)

Mirex results in decreased expression of mRNA:
- Abcc6, Aqp9, Atp1b1, Atp2c1, Chrna1, Nnt, Slc10a1, Slc16a1, Slc16a4, Slc16a7, Slc17a3, Slc17a5, Slc19a2, Slc2a2, Slc31a2, Slc34a2, Slc5a6, Slc7a2, Slc7a6 (PMID 23153324)

Mirex results in increased expression of protein:
- Cyp2b1, Cyp2b2 (PMID 1715015)

Mirex results in decreased expression of protein:
- Cyp2e1 (PMID 3113478)
- Nr3c1 (PMID 1638671)

Mirex results in increased activity of protein:
- Odc1 (PMID 2283661)

Interactions in context:
- [Mirex co-treated with Corticosterone] results in increased activity of TAT protein (PMID 2893471)
